A mathematical model

57. GATProf to BarbedT: GATProf_Cyt [Cyt] + BarbedT_Cyt [Cyt] <=> FAT_Cyt [Cyt] + ProfBT_Cyt [Cyt]
   modifiers: PointedT_Cyt [Cyt] (raises the rate), BarbedD_Cyt [Cyt], BarbedDPi_Cyt [Cyt] (raises the rate)
   rate = ((KfGATPBarb * BarbedT_Cyt * GATProf_Cyt) - ((1.0 - exp( - (FAT_Cyt / PointedT_Cyt))) * KrGATPBarb * ProfBT_Cyt * BarbedT_Cyt / (BarbedD_Cyt + BarbedDPi_Cyt + BarbedT_Cyt)))
   in Cyt
58. BarbedD to GAD: BarbedD_Cyt [Cyt] <=> GAD_Cyt [Cyt]
   rate = (kf * BarbedD_Cyt * exp( - L))
   with kf = 100 s-1
   in Cyt
59. Cof FAD to CofFADcounter: FAD_Cyt [Cyt] + Cof_Cyt [Cyt] <=> CofFADcounter_Cyt [Cyt]
   modifier: CofFAD2_Cyt [Cyt]
   rate = ((kf * CofFAD2_Cyt * (1.0 - exp( - (FAD_Cyt / N))) * Cof_Cyt) - (kr * CofFADcounter_Cyt))
   with kr = 0.005 s-1, kf = 0.075 uM-1.s-1
   in Cyt
60. BarbedT PointedT to 2FAT: PointedT_Cyt [Cyt] + BarbedT_Cyt [Cyt] <=> 2 FAT_Cyt [Cyt]
   modifiers: FAD_Cyt [Cyt], FADPi_Cyt [Cyt]
   rate = ((kf * (1.0 - BrF) * PointedT_Cyt * BarbedT_Cyt / L) - (((k1 * L) + (k2 * (L ^ 2.0) * N)) * N * FAT_Cyt / (FAT_Cyt + FAD_Cyt + FADPi_Cyt)))
   with k1 = 1.1e-08 s-1, k2 = 1.8e-08 uM-1.s-1, kf = 300 uM-1.s-1
   in Cyt
61. GADProf to BarbedDPi: BarbedDPi_Cyt [Cyt] + GADProf_Cyt [Cyt] <=> FADPi_Cyt [Cyt] + ProfBD_Cyt [Cyt]
   modifiers: PointedDPi_Cyt [Cyt] (raises the rate), BarbedD_Cyt [Cyt] (raises the rate), BarbedT_Cyt [Cyt] (raises the rate)
   rate = ((KfGADPBarb * BarbedDPi_Cyt * GADProf_Cyt) - ((1.0 - exp( - (FADPi_Cyt / PointedDPi_Cyt))) * KrGADPBarb * ProfBD_Cyt * BarbedDPi_Cyt / (BarbedD_Cyt + BarbedDPi_Cyt + BarbedT_Cyt)))
   in Cyt
62. BarbedD PointedT to FAD FAT: PointedT_Cyt [Cyt] + BarbedD_Cyt [Cyt] <=> FAT_Cyt [Cyt] + FAD_Cyt [Cyt]
   rate = (kf * (1.0 - BrF) * PointedT_Cyt * BarbedD_Cyt / L)
   with kf = 300 uM-1.s-1
   in Cyt
63. GAD to PointedT: GAD_Cyt [Cyt] + PointedT_Cyt [Cyt] <=> PointedD_Cyt [Cyt] + FAT_Cyt [Cyt]
   modifier: PointedDPi_Cyt [Cyt] (raises the rate)
   rate = ((KfGADPoint * PointedT_Cyt * GAD_Cyt) - ((1.0 - exp( - (FAT_Cyt / PointedT_Cyt))) * KrGADPoint * PointedD_Cyt * PointedT_Cyt / (PointedD_Cyt + PointedDPi_Cyt + PointedT_Cyt)))
   in Cyt
64. PointedDPiArp dissociate FAT: PointedDPiArpFAT_Cyt [Cyt] <=> Arp23_Cyt [Cyt] + PointedDPi_Cyt [Cyt] + FAT_Cyt [Cyt]
   rate = (KfBranchDisFAT * PointedDPiArpFAT_Cyt)
   in Cyt
65. PointedDArp dissociate FAD: PointedDArpFAD_Cyt [Cyt] <=> Arp23_Cyt [Cyt] + PointedD_Cyt [Cyt] + FAD_Cyt [Cyt]
   rate = (KfBranchDisFAD * PointedDArpFAD_Cyt)
   in Cyt
66. PointedDArp dissociate FADPi: PointedDArpFADPi_Cyt [Cyt] <=> Arp23_Cyt [Cyt] + PointedD_Cyt [Cyt] + FADPi_Cyt [Cyt]
   rate = (KfBranchDisFAT * PointedDArpFADPi_Cyt)
   in Cyt
67. PointedDPiArp dissociate FADPi: PointedDPiArpFADPi_Cyt [Cyt] <=> Arp23_Cyt [Cyt] + PointedDPi_Cyt [Cyt] + FADPi_Cyt [Cyt]
   rate = (KfBranchDisFAT * PointedDPiArpFADPi_Cyt)
   in Cyt
68. PointedDArp dissociate FAT: PointedDArpFAT_Cyt [Cyt] <=> Arp23_Cyt [Cyt] + PointedD_Cyt [Cyt] + FAT_Cyt [Cyt]
   rate = (KfBranchDisFAT * PointedDArpFAT_Cyt)
   in Cyt
69. GAT to GADPi: GAT_Cyt [Cyt] <=> GADPi_Cyt [Cyt]
   rate = ((Kf * GAT_Cyt) - (Kr * GADPi_Cyt))
   with Kf = 0 s-1, Kr = 0 s-1
   in Cyt
70. GADPiProf to BarbedT: GADPiProf_Cyt [Cyt] + BarbedT_Cyt [Cyt] <=> FAT_Cyt [Cyt] + ProfBDPi_Cyt [Cyt]
   modifiers: PointedT_Cyt [Cyt] (raises the rate), BarbedD_Cyt [Cyt], BarbedDPi_Cyt [Cyt] (raises the rate)
   rate = ((KfGATPBarb * BarbedT_Cyt * GADPiProf_Cyt) - ((1.0 - exp( - (FAT_Cyt / PointedT_Cyt))) * KrGATPBarb * ProfBDPi_Cyt * BarbedT_Cyt / (BarbedD_Cyt + BarbedDPi_Cyt + BarbedT_Cyt)))
   in Cyt
71. GAT to PointedT: GAT_Cyt [Cyt] <=> FAT_Cyt [Cyt]
   modifiers: PointedT_Cyt [Cyt] (raises the rate), PointedD_Cyt [Cyt] (raises the rate), PointedDPi_Cyt [Cyt] (raises the rate)
   rate = ((KfGATPoint * PointedT_Cyt * GAT_Cyt) - ((1.0 - exp( - (FAT_Cyt / PointedT_Cyt))) * KrGATPoint * PointedT_Cyt * PointedT_Cyt / (PointedD_Cyt + PointedDPi_Cyt + PointedT_Cyt)))
   in Cyt
72. BarD PonDPi to FADPi FAD: BarbedD_Cyt [Cyt] + PointedDPi_Cyt [Cyt] <=> FADPi_Cyt [Cyt] + FAD_Cyt [Cyt]
   rate = (kf * (1.0 - BrF) * PointedDPi_Cyt * BarbedD_Cyt / L)
   with kf = 300 uM-1.s-1
   in Cyt
73. GADPi to GADPiBThy: GADPi_Cyt [Cyt] + BThy_Cyt [Cyt] <=> GADPiBThy_Cyt [Cyt]
   rate = (((Kf * GADPi_Cyt) * BThy_Cyt) - (Kr * GADPiBThy_Cyt))
   with Kf = 1 s-1.uM-1, Kr = 0.9 s-1
   in Cyt
74. GA_Prof: Prof_Cyt [Cyt] + GA_Cyt [Cyt] <=> GAProf_Cyt [Cyt]
   rate = (((Kf * Prof_Cyt) * GA_Cyt) - (Kr * GAProf_Cyt))
   with Kf = 10.8 s-1.uM-1, Kr = 0.7 s-1
   in Cyt
75. GATProf to BarbedDPi: GATProf_Cyt [Cyt] + BarbedDPi_Cyt [Cyt] <=> FADPi_Cyt [Cyt] + ProfBT_Cyt [Cyt]
   modifiers: PointedDPi_Cyt [Cyt] (raises the rate), BarbedD_Cyt [Cyt] (raises the rate), BarbedT_Cyt [Cyt] (raises the rate)
   rate = ((KfGATPBarb * BarbedDPi_Cyt * GATProf_Cyt) - ((1.0 - exp( - (FADPi_Cyt / PointedDPi_Cyt))) * KrGATPBarb * ProfBT_Cyt * BarbedDPi_Cyt / (BarbedD_Cyt + BarbedDPi_Cyt + BarbedT_Cyt)))
   in Cyt
76. BarbedD PointedD to 2FAD: PointedD_Cyt [Cyt] + BarbedD_Cyt [Cyt] <=> 2 FAD_Cyt [Cyt]
   modifiers: FAT_Cyt [Cyt], FADPi_Cyt [Cyt]
   rate = ((kf * (1.0 - BrF) * PointedD_Cyt * BarbedD_Cyt / L) - (((k1 * L) + (k2 * (L ^ 2.0) * N)) * N * FAD_Cyt / (FAD_Cyt + FAT_Cyt + FADPi_Cyt)))
   with k1 = 1.1e-08 s-1, k2 = 1.8e-08 uM-1.s-1, kf = 300 uM-1.s-1
   in Cyt
77. GADPi to PointedDPi: GADPi_Cyt [Cyt] <=> FADPi_Cyt [Cyt]
   modifiers: PointedDPi_Cyt [Cyt] (raises the rate), PointedD_Cyt [Cyt] (raises the rate), PointedT_Cyt [Cyt] (raises the rate)
   rate = ((KfGATPoint * PointedDPi_Cyt * GADPi_Cyt) - ((1.0 - exp( - (FADPi_Cyt / PointedDPi_Cyt))) * KrGATPoint * PointedDPi_Cyt * PointedDPi_Cyt / (PointedD_Cyt + PointedDPi_Cyt + PointedT_Cyt)))
   in Cyt
78. CofFAD1 to CofFAD2: CofFAD1_Cyt [Cyt] + FAD_Cyt [Cyt] + Cof_Cyt [Cyt] <=> CofFAD2_Cyt [Cyt]
   rate = ((kf * CofFAD1_Cyt * (1.0 - exp( - (FAD_Cyt / N))) * Cof_Cyt) - (kr * CofFAD2_Cyt))
   with kr = 0.005 uM.s-1, kf = 0.075 uM.s-1
   in Cyt
79. CBarbedT_FRAP: CBarbedT_Cyt [Cyt] <=> CBarbedT_dark_Cyt [Cyt]
   modifier: laser_Cyt [Cyt]
   rate = (KFrap * CBarbedT_Cyt * laser_Cyt * (CBarbedT_Cyt > 0.0) * (t > tst_frap) * (t < t_fin_frap))
   in Cyt
80. PointredD to GAD: PointedD_Cyt [Cyt] <=> GAD_Cyt [Cyt]
   rate = (kf * PointedD_Cyt * exp( - L))
   with kf = 100 s-1
   in Cyt
81. CBarbedT_dark_to BarbedT: Cap_dark_Cyt [Cyt] + BarbedT_Cyt [Cyt] <=> CBarbedT_dark_Cyt [Cyt]
   rate = ((Cap_dark_Cyt * Kcap_dark * BarbedT_Cyt) - (Kuncap_dark * CBarbedT_dark_Cyt))
   in Cyt
82. CBarbedT_FRAP1: CBarbedDPi_Cyt [Cyt] <=> CBarbedDPi_dark_Cyt [Cyt]
   modifier: laser_Cyt [Cyt]
   rate = (KFrap * CBarbedDPi_Cyt * laser_Cyt * (CBarbedDPi_Cyt > 0.0) * (t > tst_frap) * (t < t_fin_frap))
   in Cyt
83. CBrbedDPi_dark_to CBarbedDPi: BarbedDPi_Cyt [Cyt] + Cap_dark_Cyt [Cyt] <=> CBarbedDPi_dark_Cyt [Cyt]
   rate = ((Cap_dark_Cyt * Kcap_dark * BarbedDPi_Cyt) - (Kuncap_dark * CBarbedDPi_dark_Cyt))
   in Cyt
84. CBarbedT_FRAP2: CBarbedD_Cyt [Cyt] <=> CBarbedD_dark_Cyt [Cyt]
   modifier: laser_Cyt [Cyt]
   rate = (KFrap * CBarbedD_Cyt * laser_Cyt * (CBarbedD_Cyt > 0.0) * (t > tst_frap) * (t < t_fin_frap))
   in Cyt
85. CBarbedD_dark_toCBarbedD: Cap_dark_Cyt [Cyt] + BarbedD_Cyt [Cyt] <=> CBarbedD_dark_Cyt [Cyt]
   rate = ((BarbedD_Cyt * Kcap_dark * Cap_dark_Cyt) - (Kuncap_dark * CBarbedD_dark_Cyt))
   in Cyt
86. Cap_conversion: Cap_dark_Cyt [Cyt] <=> Cap_Cyt [Cyt]
   modifier: Cap_Cap_Cyt [Cyt] (raises the rate)
   rate = (Kcap_conv * Cap_dark_Cyt * Cap_Cap_Cyt)
   with Kcap_conv = 1 uM-1.s-1
   in Cyt
87. Cap_FRAP: Cap_Cyt [Cyt] <=> Cap_dark_Cyt [Cyt]
   modifier: laser_Cyt [Cyt]
   rate = (KFrap * Cap_Cyt * laser_Cyt * (Cap_Cyt > 0.0) * (t > tst_frap) * (t < t_fin_frap))
   in Cyt
88. BarbedT to CBarbedT1: BarbedT_Cyt [Cyt] + Cap_Cyt [Cyt] <=> CBarbedT_Cyt [Cyt]
   modifier: VASP_BarbedT_Cyt [Cyt]
   rate = ((Cap_Cyt * K0cap * (BarbedT_Cyt - VASP_BarbedT_Cyt)) - (Kuncap * CBarbedT_Cyt))
   in Cyt
89. BarbedDPi to CBarbedDPi1: BarbedDPi_Cyt [Cyt] + Cap_Cyt [Cyt] <=> CBarbedDPi_Cyt [Cyt]
   modifier: VASP_BarbedDPi_Cyt [Cyt]
   rate = ((Cap_Cyt * K0cap * (BarbedDPi_Cyt - VASP_BarbedDPi_Cyt)) - (Kuncap * CBarbedDPi_Cyt))
   in Cyt
90. BarbedD to CBarbedD1: BarbedD_Cyt [Cyt] + Cap_Cyt [Cyt] <=> CBarbedD_Cyt [Cyt]
   modifier: VASP_BarbedD_Cyt [Cyt]
   rate = ((Cap_Cyt * K0cap * (BarbedD_Cyt - VASP_BarbedD_Cyt)) - (Kuncap * CBarbedD_Cyt))
   in Cyt
91. reaction0: VASP_Cyt [Cyt] <=> VASP_BarbedD_Cyt [Cyt]
   modifier: BarbedD_Cyt [Cyt]
   rate = ((k0VB * VASP_Cyt * (BarbedD_Cyt - VASP_BarbedD_Cyt)) - (kdis * VASP_BarbedD_Cyt))
   in Cyt
92. reaction1: VASP_Cyt [Cyt] <=> VASP_BarbedT_Cyt [Cyt]
   modifier: BarbedT_Cyt [Cyt]
   rate = ((k0VB * VASP_Cyt * (BarbedT_Cyt - VASP_BarbedT_Cyt)) - (kdis * VASP_BarbedT_Cyt))
   in Cyt
93. reaction2: VASP_Cyt [Cyt] <=> VASP_BarbedDPi_Cyt [Cyt]
   modifier: BarbedDPi_Cyt [Cyt]
   rate = ((k0VB * VASP_Cyt * (BarbedDPi_Cyt - VASP_BarbedDPi_Cyt)) - (kdis * VASP_BarbedDPi_Cyt))
   in Cyt
94. GAT to BarbedT: GAT_Cyt [Cyt] <=> FAT_Cyt [Cyt]
   modifiers: BarbedT_Cyt [Cyt] (raises the rate), PointedT_Cyt [Cyt] (raises the rate), BarbedD_Cyt [Cyt] (raises the rate), BarbedDPi_Cyt [Cyt] (raises the rate)
   rate = ((KfGATBarb * BarbedT_Cyt * GAT_Cyt) - ((1.0 - exp( - (FAT_Cyt / PointedT_Cyt))) * KrGATBarb * BarbedT_Cyt * BarbedT_Cyt / (BarbedD_Cyt + BarbedDPi_Cyt + BarbedT_Cyt)))
   in Cyt
95. CofFAD to Cof BarD PonD: CofFAD2_Cyt [Cyt] <=> BarbedD_Cyt [Cyt] + PointedD_Cyt [Cyt] + 2 Cof_Cyt [Cyt]
   rate = ((Kf * CofFAD2_Cyt) - (((Kr * BarbedD_Cyt) * PointedD_Cyt) * pow(Cof_Cyt,2.0)))
   with Kf = 0.012 s-1, Kr = 0 s-1.uM-3
   in Cyt
96. FADPi to FAD: FADPi_Cyt [Cyt] <=> FAD_Cyt [Cyt]
   rate = ((KfPiRelease * FADPi_Cyt) - (KrPiRelease * Pi * FAD_Cyt))
   in Cyt
97. ArpFAT to ArpFADPi: PointedTArpFAT_Cyt [Cyt] <=> PointedTArpFADPi_Cyt [Cyt]
   rate = ((Kf * PointedTArpFAT_Cyt) - (Kr * PointedTArpFADPi_Cyt))
   with Kf = 0.3 s-1, Kr = 0 s-1
   in Cyt
98. Prof Branching FADPi: 2 GATProf_Cyt [Cyt] + ActiveArp_PM [PM] + FADPi_Cyt [Cyt] <=> BarbedT_Cyt [Cyt] + 2 Prof_Cyt [Cyt] + PointedTArpFADPi_Cyt [Cyt] + ActiveNWASP_PM [PM]
   rate = (Kf * FADPi_Cyt * (GATProf_Cyt ^ 2.0) * ActiveArp_PM)
   with Kf = 0.00054 1000000000 m9.mol-3.s-1
   in PM
99. GADPi to PointedD: GADPi_Cyt [Cyt] + PointedD_Cyt [Cyt] <=> FAD_Cyt [Cyt] + PointedDPi_Cyt [Cyt]
   modifier: PointedT_Cyt [Cyt]
   rate = ((KfGATPoint * PointedD_Cyt * GADPi_Cyt) - ((1.0 - exp( - (FAD_Cyt / PointedD_Cyt))) * KrGATPoint * PointedDPi_Cyt * PointedD_Cyt / (PointedD_Cyt + PointedDPi_Cyt + PointedT_Cyt)))
   in Cyt
100. GAT to PointedDPi: GAT_Cyt [Cyt] + PointedDPi_Cyt [Cyt] <=> PointedT_Cyt [Cyt] + FADPi_Cyt [Cyt]
   modifier: PointedD_Cyt [Cyt] (raises the rate)
   rate = ((KfGATPoint * PointedDPi_Cyt * GAT_Cyt) - ((1.0 - exp( - (FADPi_Cyt / PointedDPi_Cyt))) * KrGATPoint * PointedT_Cyt * PointedDPi_Cyt / (PointedD_Cyt + PointedDPi_Cyt + PointedT_Cyt)))
   in Cyt
101. BarDPi PoinDPi to 2FADPi: BarbedDPi_Cyt [Cyt] + PointedDPi_Cyt [Cyt] <=> 2 FADPi_Cyt [Cyt]
   modifiers: FAD_Cyt [Cyt], FAT_Cyt [Cyt]
   rate = ((kf * (1.0 - BrF) * PointedDPi_Cyt * BarbedDPi_Cyt / L) - (((k1 * L) + (k2 * (L ^ 2.0) * N)) * N * FADPi_Cyt / (FAD_Cyt + FADPi_Cyt + FAT_Cyt)))
   with k1 = 1.1e-08 s-1, k2 = 1.8e-08 uM-1.s-1, kf = 300 uM-1.s-1
   in Cyt
102. PTAFAT to PDPiAFAT: PointedTArpFAT_Cyt [Cyt] <=> PointedDPiArpFAT_Cyt [Cyt]
   rate = ((Kf * PointedTArpFAT_Cyt) - (Kr * PointedDPiArpFAT_Cyt))
   with Kf = 0.3 s-1, Kr = 0 s-1
   in Cyt
103. GADPi to BarbedD: BarbedD_Cyt [Cyt] + GADPi_Cyt [Cyt] <=> BarbedDPi_Cyt [Cyt] + FAD_Cyt [Cyt]
   modifiers: PointedD_Cyt [Cyt] (raises the rate), BarbedT_Cyt [Cyt]
   rate = ((KfGATBarb * BarbedD_Cyt * GADPi_Cyt) - ((1.0 - exp( - (FAD_Cyt / PointedD_Cyt))) * KrGATBarb * BarbedDPi_Cyt * BarbedD_Cyt / (BarbedD_Cyt + BarbedDPi_Cyt + BarbedT_Cyt)))
   in Cyt
104. Cof FAD to CofFAD: FAD_Cyt [Cyt] + Cof_Cyt [Cyt] <=> CofFAD1_Cyt [Cyt]
   rate = (((Kf * FAD_Cyt) * Cof_Cyt) - (Kr * CofFAD1_Cyt))
   with Kf = 0.0085 s-1.uM-1, Kr = 0.005 s-1
   in Cyt
105. GAD to GADProf: Prof_Cyt [Cyt] + GAD_Cyt [Cyt] <=> GADProf_Cyt [Cyt]
   rate = (((Kf * Prof_Cyt) * GAD_Cyt) - (Kr * GADProf_Cyt))
   with Kf = 15.6 s-1.uM-1, Kr = 2.6 s-1
   in Cyt
106. BarDPi PonT to FADPi FAT: BarbedDPi_Cyt [Cyt] + PointedT_Cyt [Cyt] <=> FAT_Cyt [Cyt] + FADPi_Cyt [Cyt]
   rate = (kf * (1.0 - BrF) * PointedT_Cyt * BarbedDPi_Cyt / L)
   with kf = 300 uM-1.s-1
   in Cyt
107. GAD to BarbedDPi: GAD_Cyt [Cyt] + BarbedDPi_Cyt [Cyt] <=> FADPi_Cyt [Cyt] + BarbedD_Cyt [Cyt]
   modifiers: PointedDPi_Cyt [Cyt] (raises the rate), BarbedT_Cyt [Cyt] (raises the rate)
   rate = ((KfGADBarb * GAD_Cyt * BarbedDPi_Cyt) - ((1.0 - exp( - (FADPi_Cyt / PointedDPi_Cyt))) * KrGADBarb * BarbedD_Cyt * BarbedDPi_Cyt / (BarbedD_Cyt + BarbedDPi_Cyt + BarbedT_Cyt)))
   in Cyt
108. GADProf to BarbedD: GADProf_Cyt [Cyt] + BarbedD_Cyt [Cyt] <=> FAD_Cyt [Cyt] + ProfBD_Cyt [Cyt]
   modifiers: PointedD_Cyt [Cyt] (raises the rate), BarbedDPi_Cyt [Cyt] (raises the rate), BarbedT_Cyt [Cyt] (raises the rate)
   rate = ((KfGADPBarb * BarbedD_Cyt * GADProf_Cyt) - ((1.0 - exp( - (FAD_Cyt / PointedD_Cyt))) * KrGADPBarb * ProfBD_Cyt * BarbedD_Cyt / (BarbedD_Cyt + BarbedDPi_Cyt + BarbedT_Cyt)))
   in Cyt
109. Arp23 binds Active NWASP: ActiveNWASP_PM [PM] + Arp23_Cyt [Cyt] <=> ActiveArp_PM [PM]
   rate = ((Kf * ActiveNWASP_PM * Arp23_Cyt) - (Kr * ActiveArp_PM))
   with Kr = 0.2 s-1, Kf = 0.8 uM-1.s-1
   in PM
110. ProfBT_dis: ProfBT_Cyt [Cyt] <=> BarbedT_Cyt [Cyt] + Prof_Cyt [Cyt]
   rate = ((Kf * ProfBT_Cyt) - ((Kr * BarbedT_Cyt) * Prof_Cyt))
   with Kf = 300 s-1, Kr = 15 s-1.uM-1
   in Cyt
111. ProfBDPi_to_ProfBD: ProfBDPi_Cyt [Cyt] <=> ProfBD_Cyt [Cyt]
   rate = ((KfPiRelease * ProfBDPi_Cyt) - (KrPiRelease * Pi * ProfBD_Cyt))
   in Cyt
112. GAD to BarbedD: GAD_Cyt [Cyt] <=> FAD_Cyt [Cyt]
   modifiers: BarbedD_Cyt [Cyt] (raises the rate), PointedD_Cyt [Cyt] (raises the rate), BarbedDPi_Cyt [Cyt] (raises the rate), BarbedT_Cyt [Cyt] (raises the rate)
   rate = ((KfGADBarb * BarbedD_Cyt * GAD_Cyt) - ((1.0 - exp( - (FAD_Cyt / PointedD_Cyt))) * KrGADBarb * BarbedD_Cyt * BarbedD_Cyt / (BarbedD_Cyt + BarbedDPi_Cyt + BarbedT_Cyt)))
   in Cyt
113. PointedT to GAT: PointedT_Cyt [Cyt] <=> GAT_Cyt [Cyt]
   rate = (kf * PointedT_Cyt * exp( - L))
   with kf = 100 s-1
   in Cyt
114. PDAFAT to PDAFADPi: PointedDArpFAT_Cyt [Cyt] <=> PointedDArpFADPi_Cyt [Cyt]
   rate = ((Kf * PointedDArpFAT_Cyt) - (Kr * PointedDArpFADPi_Cyt))
   with Kf = 0.3 s-1, Kr = 0 s-1
   in Cyt
115. GAProf_GATProf: GAProf_Cyt [Cyt] <=> GATProf_Cyt [Cyt]
   rate = ((Kf * GAProf_Cyt) - (Kr * GATProf_Cyt))
   with Kf = (kp * ATP) s-1, Kr = 0.3 s-1, kp = 3 uM-1.s-1, ATP = 10000 uM
   in Cyt
116. GATProf to BarbedD: BarbedD_Cyt [Cyt] + GATProf_Cyt [Cyt] <=> FAD_Cyt [Cyt] + ProfBT_Cyt [Cyt]
   modifiers: PointedD_Cyt [Cyt] (raises the rate), BarbedDPi_Cyt [Cyt] (raises the rate), BarbedT_Cyt [Cyt]
   rate = ((KfGATPBarb * BarbedD_Cyt * GATProf_Cyt) - ((1.0 - exp( - (FAD_Cyt / PointedD_Cyt))) * KrGATPBarb * ProfBT_Cyt * BarbedD_Cyt / (BarbedD_Cyt + BarbedDPi_Cyt + BarbedT_Cyt)))
   in Cyt
117. PDPiAFADPi to PDPiAFAD: PointedDPiArpFADPi_Cyt [Cyt] <=> PointedDPiArpFAD_Cyt [Cyt]
   rate = ((KfPiRelease * PointedDPiArpFADPi_Cyt) - (KrPiRelease * Pi * PointedDPiArpFAD_Cyt))
   in Cyt
118. BarT PonDPi to FADPi FAT: PointedDPi_Cyt [Cyt] + BarbedT_Cyt [Cyt] <=> FADPi_Cyt [Cyt] + FAT_Cyt [Cyt]
   rate = (kf * (1.0 - BrF) * PointedDPi_Cyt * BarbedT_Cyt / L)
   with kf = 300 uM-1.s-1
   in Cyt

Parameters
N = (PointedD_Cyt + PointedDPi_Cyt + PointedT_Cyt + PointedTArpFAT_Cyt + PointedTArpFADPi_Cyt + PointedTArpFAD_Cyt + PointedDPiArpFAT_Cyt + PointedDPiArpFADPi_Cyt + PointedDPiArpFAD_Cyt + PointedDArpFAT_Cyt + PointedDArpFADPi_Cyt + PointedDArpFAD_Cyt) uM; t1 = 0 s; t2 = 1000 s; KfBranchDisFAT = 0.04 s-1; KfBranchDisFAD = 0.2 s-1; Pi = 2000 uM; KfPiRelease = 0.0026 s-1; KrPiRelease = 5.2e-06 uM-1.s-1; KfGATPoint = 1.3 uM-1.s-1; KrGATPoint = 0.8 s-1; KfGADPoint = 0.16 uM-1.s-1; KrGADPoint = 0.3 s-1
KfGADPBarb = 1.26 uM-1.s-1; KrGADPBarb = 12.6 s-1; KfGATPBarb = 9 uM-1.s-1; KrGATPBarb = 5.5 s-1; KfGADBarb = 2.5 uM-1.s-1; KrGADBarb = 4.25 s-1; KfGATBarb = 10 uM-1.s-1; KrGATBarb = 1 s-1; BrF = ((PointedTArpFAT_Cyt + PointedTArpFADPi_Cyt + PointedTArpFAD_Cyt + PointedDPiArpFAT_Cyt + PointedDPiArpFADPi_Cyt + PointedDPiArpFAD_Cyt + PointedDArpFAT_Cyt + PointedDArpFADPi_Cyt + PointedDArpFAD_Cyt) / N) 1; TF = (FAT_Cyt + FAD_Cyt + FADPi_Cyt + CofFADPi_Cyt + CofFAD1_Cyt + (2.0 * CofFAD2_Cyt) + CofFADcounter_Cyt + (2.0 * (PointedT_Cyt + PointedDPi_Cyt + PointedD_Cyt)) + (3.0 * (PointedTArpFAT_Cyt + PointedTArpFADPi_Cyt + PointedTArpFAD_Cyt + PointedDPiArpFAT_Cyt + PointedDPiArpFADPi_Cyt + PointedDPiArpFAD_Cyt + PointedDArpFAT_Cyt + PointedDArpFADPi_Cyt + PointedDArpFAD_Cyt))) uM; L = (TF / N) 1; tst_frap = 0 s
t_fin_frap = 0 s; KFrap = 100 uM-1.s-1; K0cap_dark = 0 uM-1.s-1; Kcap_dark = (K0cap_dark * Cap_Cyt / (Cap_Cyt + VASP_Cyt)) uM-1.s-1; Kuncap = 0.1 s-1; Kuncap_dark = 0.1 s-1; Cap_Barbed_Cyt = (CBarbedT_Cyt + CBarbedDPi_Cyt + CBarbedD_Cyt) uM; Free_Barbed_Cyt = (BarbedT_Cyt + BarbedDPi_Cyt + BarbedD_Cyt) uM; Cap_Barbed_dark_Cyt = (CBarbedT_dark_Cyt + CBarbedDPi_dark_Cyt + CBarbedD_dark_Cyt) uM; Kdis = 0.1 s-1; k0VB = 1 uM-1.s-1; K0cap = 10 uM-1.s-1
ndVB = 2 1; VB = (VASP_BarbedT_Cyt + VASP_BarbedD_Cyt + VASP_BarbedDPi_Cyt) uM; adVB = 10 uM-1; kdis = (Kdis / (1.0 + ((adVB * VB) ^ ndVB))) s-1; Cap_fluo = (Cap_Barbed_Cyt + Cap_Cyt) uM; KS_NWASP = 1 s-1

This is filopodia formation (Virtual Cell model, repository virtualcell/vcdb).



cloned from 'les-new' owned by user les
cloned from 'Actin Dendritic Nucleation ' owned by user JDitlev
cloned from 'Actin Dendritic Nucleation (2G-actin)' owned by user les
Full Reaction Network for Actin Dendritic Nucleation (part 2 of 2)